Enzyme: Rala
Species: Mus musculus
Database: iPTMnet
Note: the organism is that of the substrates

Substrates (phosphorylation sites) (1):
- Foxo4 (forkhead box O4): T452 (SIGNOR); PMID 11689711
